Ortholog: CCAAT/enhancer binding protein (C/EBP), other
KEGG ortholog K23479

[Pathways]
- Axon regeneration (map04361)

[Functional classification]
- KEGG Orthology (KO) > Brite Hierarchies > Protein families: genetic information processing > Transcription factors
- Transcription factors > Eukaryotic type > Basic leucine zipper (bZIP) > C/EBP-like factors

[Genes in model organisms]
- Caenorhabditis elegans (nematode): cebp-1

[References]
- McEwan DL et al. Tribbles ortholog NIPI-3 and bZIP transcription factor CEBP-1 regulate a Caenorhabditis elegans intestinal immune surveillance pathway. BMC Biol 14:105 (2016) doi:10.1186/s12915-016-0334-6
